Correlation network between the significantly changed metabolites and proteins of the hypothalamus in the LPS group compared with that in the CON group
Perturbation of Ephrin Receptor Signaling and Glutamatergic Transmission in the Hypothalamus in Depression Using Proteomics Integrated With Metabolomics. Yu Wu, et al. Front Neurosci. 2019;13:1359. PMC6928102, F5

Correlation network between the significantly changed metabolites and proteins of the hypothalamus in the LPS group compared with that in the CON group. (A) Network-based proteomics data. (B) Network-based bi-omics (proteomics + metabolomics) data. Red symbols indicate upregulation, while green indicate downregulation, in the LPS group compared with that in the CON group. The molecular interaction network was generated based on the Ingenuity Pathway Knowledge Base. The hypergeometric distribution of the network was calculated using the right-tailed Fisher’s exact test. The gray solid lines and dotted lines show direct and indirect interactions or regulations of the two groups, respectively. Nodes of different shapes represent different meanings, similar to “Network Shapes.” Pink symbols in network B indicate a possible EPHB2-NMDAR-AKT cascade in the underlying pathogenesis.

Possible Homo sapiens genes, matched automatically to the figure's text: USP13, ATG13, BORCS6, HSBP1, EDC3, JPT1, LAMTOR2, GRB10, NECTIN2, PRKX, CDC42EP4, ARHGEF17, ROBO1, GGT1, PTPN4, PTPRO, SLC39A7, PGAM5, PPIP5K1, CHAT, EFNB1, CRH, TCAF1, PTGDS, SH2B1
Possible Mus musculus genes, matched automatically to the figure's text: Usp13, Atg13, Borcs6, Hsbp1, Edc3, Jpt1, Lamtor2, Grb10, Nectin2, Prkx, Cdc42ep4, Arhgef17, Robo1, Ggt1, Ptpn4, Ptpro, Slc39a7, Pgam5, Ppip5k1, Chat, Efnb1, Crh, Tcaf1, Ptgds, Sh2b1
